UDP-D-galactose + Globoside <=> UDP + Galactosylgloboside
KEGG reaction R05964

[Equation]
UDP-D-galactose + Globoside <=> UDP + Galactosylgloboside

[Pathways]
Glycosphingolipid biosynthesis - globo and isoglobo series (map00603)
Metabolic pathways (map01100)

[Enzymes]
(EC 2.4.1.-)

[Orthologs]
beta-1,3-galactosyltransferase 5 (B3GALT5, K03877): human B3GALT5
